The prosurvival pathway converges on the mPTP
The Mitochondrial Permeability Transition Pore and Cancer: Molecular Mechanisms Involved in Cell Death. Massimo Bonora, et al. Front Oncol. 2014;4:302. PMC4235083, Figure 4

The prosurvival pathway converges on the mPTP. GSK3β is a negative regulator of the mPTP, and its activity is inhibited by phosphorylation by AKT and PKCs. GSK3β functions as a hub for different survival signals at the interface with mPTP. In addition, PKCε can stabilize the interaction with HKII by phosphorylating VDAC.
